A drug

Properties
- Formula: C21H35N8O6P
- Exact mass: 526.2417
- Mol weight: 526.53

Efficacy
- Antineoplastic (veterinary)

This drug is Rabacfosadine (USAN/INN).
KEGG drug D10723

Comment
- Chemical structure group: DG01862

Cross-references
- CAS: 859209-74-8
- PubChem: 254741684
